Category: CREB3 transcription factor family
Organism: Homo sapiens
Source: HGNC, mainclass

Members (5):
CREB3, CREB3L1, CREB3L2, CREB3L3, CREB3L4